Gene set: VERT_BRZ-ARF2_DN
Species: Arabidopsis thaliana
Database: PlantGSEA
Description: Downregulated in BRZ arf2 (Table S4 PubmedID:18599455)

Plant form is shaped by a complex network of intrinsic and extrinsic signals. Light-directed growth of seedlings (photomorphogenesis) depends on the coordination of several hormone signals, including brassinosteroids (BRs) and auxin. Although the close relationship between BRs and auxin has been widely reported, the molecular mechanism for combinatorial control of shared target genes has remained elusive. Here we demonstrate that BRs synergistically increase seedling sensitivity to auxin and show that combined treatment with both hormones can increase the magnitude and duration of gene expression. Moreover, we describe a direct connection between the BR-regulated BIN2 kinase and ARF2, a member of the Auxin Response Factor family of transcriptional regulators. Phosphorylation by BIN2 results in loss of ARF2 DNA binding and repression activities. arf2 mutants are less sensitive to changes in endogenous BR levels, whereas a large proportion of genes affected in an arf2 background are returned to near wildtype levels by altering BR biosynthesis. Together, these Data suggest a model where BIN2 increases expression of auxin-induced genes by directly inactivating repressor ARFs, leading to synergistic increases in transcription.
Authors: Liming Lai and Xijin Ge
Collection: Literature

Genes (440):
A/N-InvC, ABCB21, ABCB26, ACA.l, ACA2, ACR3, ACS2, ACS5, ACS6, ADT4, AER, AGL67, AGP1, AGP13, AGP2, AGP22, AGT2, AKN2, ALDH2B7, AOX1A, APS1, AR781, ASA1, AT1G07440, AT1G07690,
AT1G10340, AT1G11960, AT1G12010, AT1G13340, AT1G14550, AT1G14810, AT1G15010, AT1G15230, AT1G16850, AT1G18740, AT1G19020, AT1G19380, AT1G20070, AT1G21680, AT1G22570, AT1G23710, AT1G25400, AT1G26380, AT1G26390, AT1G26420, AT1G30720, AT1G30760, AT1G33110, AT1G48330, AT1G51890,
AT1G51920, AT1G53690, AT1G55265, AT1G55450, AT1G55530, AT1G56060, AT1G56150, AT1G56300, AT1G56660, AT1G57630, AT1G59860, AT1G61260, AT1G61360, AT1G64380, AT1G66690, AT1G66880, AT1G69890, AT1G72060, AT1G72430, AT1G73390, AT1G73480, AT1G74360, AT1G74450, AT1G75900, AT1G78070,
AT1G78310, AT2G01610, AT2G02680, AT2G04050, AT2G04400, AT2G04570, AT2G16630, AT2G16900, AT2G17300, AT2G17660, AT2G18140, AT2G18690, AT2G20920, AT2G23110, AT2G23120, AT2G25200, AT2G26440, AT2G27080, AT2G27660, AT2G28400, AT2G28780, AT2G29500, AT2G31945, AT2G32190, AT2G32210,
AT2G34930, AT2G35820, AT2G36770, AT2G37130, AT2G38870, AT2G40270, AT2G40350, AT2G41380, AT2G41480, AT2G41730, AT2G44370, AT2G45220, AT2G46600, AT3G03240, AT3G04000, AT3G05640, AT3G05950, AT3G09020, AT3G09410, AT3G09440, AT3G10300, AT3G13610, AT3G16530, AT3G17770, AT3G18250,
AT3G19390, AT3G19920, AT3G20340, AT3G21770, AT3G22600, AT3G22800, AT3G26720, AT3G27210, AT3G45450, AT3G46690, AT3G46700, AT3G48020, AT3G48460, AT3G49840, AT3G50350, AT3G50650, AT3G54000, AT3G54150, AT3G55940, AT3G62260, AT4G01140, AT4G01310, AT4G02410, AT4G11190, AT4G16000,
AT4G16260, AT4G17840, AT4G18280, AT4G20000, AT4G20320, AT4G20830, AT4G24380, AT4G26120, AT4G28085, AT4G28140, AT4G28290, AT4G28460, AT4G29780, AT4G30650, AT4G31240, AT4G32870, AT4G32950, AT4G33666, AT4G35985, AT4G36430, AT4G36500, AT4G37220, AT4G37290, AT4G39230, AT4G39670,
AT4G39830, AT5G03380, AT5G04120, AT5G05220, AT5G10210, AT5G12010, AT5G12420, AT5G13200, AT5G13360, AT5G16010, AT5G16250, AT5G16960, AT5G17850, AT5G19240, AT5G19440, AT5G25260, AT5G25440, AT5G28630, AT5G35735, AT5G37670, AT5G38700, AT5G38710, AT5G38900, AT5G39110, AT5G39580,
AT5G41740, AT5G42830, AT5G43520, AT5G45670, AT5G47330, AT5G49640, AT5G51440, AT5G52450, AT5G53590, AT5G55180, AT5G58570, AT5G59080, AT5G59490, AT5G61190, AT5G62360, AT5G62550, AT5G65040, AtCDC48B, ATERDJ3A, ATK5, AZI1, BAM1, BAP1, BCB, BCS1,
BETA-OHASE 2, BGLU10, BGLU11, BGLU25, BGLU27, BGLU46, bZIP, C4H, CAM2, CB5-C, CBP60G, CCOAMT, CEJ1, CEP3, CMPG1, CNI1, COL9, COR27, CP1, CPN60A, CPN60B, CRCK2, CRF6, CRK11, CT-BMY,
cwINV6, CYCB1;4, CYP706A2, CYP707A3, CYP71A12, CYP71B19, CYP72A8, CYP78A7, CYP79B2, CYP79B3, CYP81D8, CYP81F2, CYP81F3, CYP83B1, CYP94B3, CZF1, DIR5, DLAH, DREB19, DREB2A, DTX1, EDA39, ELIP2, ERD10, ERD7,
ERD9, ERF6, ESL1, ESP, EXLB1, EXPA4, FBA1, FBS1, FD1, FER1, FER3, Fes1A, FLA13, FMO, FMO GS-OX4, FSD1, GA2OX6, GDPD2, GGP1, GGT1, GID1B, GolS1, GPAT3, GRF8, GSTF3,
GSTF6, GSTF9, GSTU10, GSTU11, GSTU12, GSTU24, GSTU4, GulLO2, HCEF1, HIR2, HMA5, HSP101, HSP17.4, HSP17.6A, HSP17.6II, HSP23.6-MITO, HSP70, Hsp70-2, HSP70T-2, HSP90.1, IBR10, IGMT1, IQD1, IQD22, J2,
JAZ1, JRG21, KCS1, KCS12, KIN1, LEA14, LPR2, LTI78, LTPG2, MAD2, MAP18, MBF1C, MDHAR, MHX, MIOX4, MPL1, MSRB2, MYB15, MYB48, MYB88, NAC032, NAC042, NAC046, NANA, NdhS,
NIT4, NRT2.7, NSL1, OMT1, PA2, PAD3, PAL4, PAP1, PCR2, PDF1.4, PER4, PEX11B, PGSIP7, PIP2;4, PLA2A, PMSR2, PMZ, pPLAIIIbeta, PROPEP3, PRP2, PRR9, PSK2, PTR3, PUB19, PUB23,
PUP18, PUT5, PYL7, RAB18, RAB7A, RABA1e, RAP2.1, RAS1, RbcX2, RBOHD, RD20, RD22, RHL41, RLP12, RNS1, SAUR9, SCPL7, SERAT2;1, SFP1, SIS, sks9, SNRK2-8, SPX1, SRO5, SUFE2,
SUR1, SWEET17, SWEET2, TBL37, TIL, TIN1, TIP2;3, TPPG, TRP1, TSA1, TSB2, UGE2, UGE5, UGT73B1, UGT73C6, UGT74B1, UGT75B1, UGT76E11, UGT84A3, UGT87A2, UMAMIT25, UMAMIT29, VHA-E3, VIM3, WAKL10,
WDL1, WIH1, WR3, WRKY18, WRKY45, WRKY48, WRKY69, WRKY70, XBAT34, XTR6, YLS5, YLS9, ZAR1, ZAT6, ZF2
